Pathway: XMP biosynthesis via salvage pathway
Organism: Vibrio cholerae serotype O1 (strain M66-2)

Class: Purine metabolism

Sub-pathway: XMP from xanthine
Step 1 of 1: Xanthine-guanine phosphoribosyltransferase, gene gpt (VCM66_2200), UniProt C3LQ49, EC 2.4.2.-, 2.4.2.22
  guanine + 5-phospho-alpha-D-ribose 1-diphosphate => GMP + diphosphate [RHEA:25424]
  xanthine + 5-phospho-alpha-D-ribose 1-diphosphate => XMP + diphosphate [RHEA:10800]
  hypoxanthine + 5-phospho-alpha-D-ribose 1-diphosphate => IMP + diphosphate [RHEA:17973]
  Cofactors: Mg(2+)
  Location: Cell inner membrane; Peripheral membrane protein
  Function: Purine salvage pathway enzyme that catalyzes the transfer of the ribosyl-5-phosphate group from 5-phospho-alpha-D-ribose 1-diphosphate (PRPP) to the N9 position of the 6-oxopurines guanine and xanthine to form the corresponding ribonucleotides GMP (guanosine 5'-monophosphate) and XMP (xanthosine 5'-monophosphate), with the release of PPi. To a lesser extent, also acts on hypoxanthine.
  Evidence for the pathway: by sequence model
